hm13 (ZFIN:ZDB-GENE-020802-3)
GO-CAM causal activity model. Organism: Danio rerio.

Annotated activities:
- hm13 acts causally upstream of or within regulation of neuron apoptotic process [mutant phenotype: PMID 15998642]